# TNFRSF17-TNFSF13 complex

Organism: Homo sapiens
Source: CORUM
Cell line: HEK293T cells
Purification: experimental interaction detection; fluorescence-activated cell sorting
Reference: PMID 10973284

APRIL (TNFSF13) acts via binding to the receptor BCMA (TNFRSF17) or binding to the receptor TACI (TNFRSF13B) and stimulates proliferation of primary B and T cells. APRIL competes with TALL1 (BLyS; BAFF; TNFSF13B) for receptor binding, indicating that APRIL and TALL1 bind to the same binding sites of the receptors. Soluble BCMA (TNFRSF17) and TACI (TNFRSF13B) specifically prevent binding of APRIL (TNFSF13) and block APRIL-stimulated proliferation of primary B cells.

Subunits (2):
- TNFRSF17 (TNF receptor superfamily member 17): Tumor necrosis factor receptor superfamily member 17
- TNFSF13 (TNF superfamily member 13): Tumor necrosis factor ligand superfamily member 13

Synonyms: APRIL-BCMA complex
Functions: tumor necrosis factor receptor superfamily complex; tumor necrosis factor receptor activity; regulation of B cell proliferation; tumor necrosis factor-mediated signaling pathway; regulation of T cell proliferation
Drugs: Belantamab mafodotin is a humanized monoclonal antibody that targets B-cell maturation antigen (BCMA; TNFRSF17) to inhibit the binding of BCMA (TNFRSF17) to its natural ligands TNFSF13 (APRIL) and TNFSF13B (BAFF) (PMID: 24569262; 34572927). Teclistamab is a bispecific antibody targeting BCMA (TNFRSF17) and CD3. It is the first drug approved for the treatment of relapsed or refractory multiple myeloma. Teclistamab inhibits the activation of BCMA (TNFRSF17) receptor by its ligands APRIL (TNFSF13) and BAFF (TNFSF13B) (PMID: 32956453). Elranatamab (PF-06863135), is a novel heterodimeric humanized bispecific antibody derived from two mAbs, the anti-BCMA mAb and the anti-CD3 mAb. Elranatamab blocks BCMA binding to its ligands APRIL (TNFSF13) and BAFF (TNFSF13B) (PMID: 31400410; 34572927; 36059239).
